A KEGG ortholog group

[Pathways]
* Cationic antimicrobial peptide (CAMP) resistance (map01503)
* ABC transporters (map02010)
* Two-component system (map02020)
* Staphylococcus aureus infection (map05150)

[Modules]
* Cationic antimicrobial peptide (CAMP) resistance, VraFG transporter (M00730)

[Functional classification]
* KEGG Orthology (KO) > Brite Hierarchies > Protein families: signaling and cellular processes > Transporters
* KEGG Orthology (KO) > Brite Hierarchies > Protein families: signaling and cellular processes > Antimicrobial resistance genes
* Transporters > ABC transporters, prokaryotic type > ABC-2 type and other transporters > Cationic antimicrobial peptide transporter
* Antimicrobial resistance genes > Gene sets > CAMP resistance modules > Cationic antimicrobial peptide (CAMP) resistance, VraFG transporter

The ortholog described above: cationic antimicrobial peptide transport system ATP-binding protein
KEGG ortholog K19079
Symbol: vraF

[Cross-references]
* COG: COG1136
* TC: 3.A.1.134.7

[References]
* Yang SJ et al. The Staphylococcus aureus two-component regulatory system, GraRS, senses and confers resistance to selected cationic antimicrobial peptides. Infect Immun 80:74-81 (2012) doi:10.1128/IAI.05669-11
